MNXR137479: Cis-double-bond-2-for-keto-meroacid-1

Reaction: cis-19-C40oyl-ACP + Malonyl-acyl-carrierprotein- + NADPH = CO2 + NADP(+) + ACP + cis-19-cis-39-C42oyl-ACP + H2O
Not balanced or not checked.
Compounds:
- cis-19-C40oyl-ACP (MNXM10970; seedM:cpd16919)
- Malonyl-acyl-carrierprotein- (MNXM731940; seedM:cpd11492)
- NADPH (MNXM738702; chebi:57783), C21H26N7O17P3, charge -4, SMILES NC(=O)C1=CN([C@@H]2O[C@H](COP(=O)([O-])OP(=O)([O-])OC[C@H]3O[C@@H](N4C=NC5=C4N=CN=C5N)[C@H](OP(=O)([O-])[O-])[C@@H]3O)[C@@H](O)[C@H]2O)C=CC1
- CO2 (MNXM13; chebi:16526), CO2, charge 0, SMILES O=C=O
- NADP(+) (MNXM5; chebi:58349), C21H25N7O17P3, charge -3, SMILES NC(=O)C1=CC=C[N+]([C@@H]2O[C@H](COP(=O)([O-])OP(=O)([O-])OC[C@H]3O[C@@H](N4C=NC5=C4N=CN=C5N)[C@H](OP(=O)([O-])[O-])[C@@H]3O)[C@@H](O)[C@H]2O)=C1
- ACP (MNXM740696; seedM:cpd11493)
- cis-19-cis-39-C42oyl-ACP (MNXM8426; seedM:cpd16916)
- H2O (WATER; mnx:WATER), H2O, charge 0, SMILES [H]O[H]

The same reaction in each source database:
- ModelSEED rxn13435 (Cis-double-bond-2-for-keto-meroacid-1; CDB2KMER1): NADPH + H+ + Malonyl-acyl-carrierprotein- + cis-19-C40oyl-ACP = H2O + NADP + CO2 + ACP + cis-19-cis-39-C42oyl-ACP
